A biosynthetic gene cluster
Organism: Streptomyces sp. (NCBI taxon 1931)
Biosynthetic class: PKS
Locus: MN624145.1, positions 16798-82186. Evidence linking the locus to the compound: Knock-out studies
Annotation: completeness unknown, quality questionable.

Genes, in cluster order
QGY73444.1 (1106 aa, - strand): Itm12. predicted role: biosynthetic; domain order PKS_AT - PKS_AT
QGY73445.1 (5980 aa, - strand): Itm13. predicted role: biosynthetic; domain order PKS_KS(Trans-AT-KS) - Trans-AT_docking - PKS_KR - cMT - PP-binding - Condensation_LCL - AMP-binding - PKS_PP - PKS_KS(Trans-AT-KS) - Trans-AT_docking - PKS_DH2 - PKS_KR - PKS_PP - PKS_KS(Trans-AT-KS) - PKS_DHt - PKS_KR - PKS_PP - PKS_KS(Trans-AT-KS)
QGY73446.1 (879 aa, - strand): Itm14. predicted role: biosynthetic; domain order PKS_KS(Hybrid-KS) - PP-binding
QGY73447.1 (377 aa, - strand): Itm15
QGY73448.1 (1158 aa, - strand): Itm16. predicted role: biosynthetic; domain order AMP-binding - PCP
QGY73449.1 (4890 aa, - strand): Itm17. predicted role: biosynthetic; domain order PKS_KS(Hybrid-KS) - PKS_DH2 - PKS_KR - PKS_PP - PKS_KS(Trans-AT-KS) - PKS_DH2 - PKS_KR - PKS_PP - PKS_KS(Trans-AT-KS) - Trans-AT_docking - PKS_DH2 - PKS_KR - cMT - PKS_PP
QGY73450.1 (367 aa, - strand): Itm18
QGY73451.1 (246 aa, - strand): Itm19. predicted role: biosynthetic, additional; domain order PKS_KR
QGY73452.1 (462 aa, - strand): Itm20. predicted role: biosynthetic, additional; domains p450
QGY73453.1 (3007 aa, - strand): Itm21. predicted role: biosynthetic; domain order Condensation_LCL - AMP-binding - PCP - Condensation_Dual - AMP-binding - nMT - PCP - Condensation_LCL
QGY73454.1 (2915 aa, - strand): Itm22. predicted role: biosynthetic; domain order PKS_DH - ACP - ACP - PP-binding - PKS_DH2 - PKS_KS(Trans-AT-KS) - Trans-AT_docking - PKS_KR - PKS_PP - PKS_KS(Trans-AT-KS) - Trans-AT_docking - PCP

References: PMID 32928511

This cluster makes inthomycin B (MIBiG BGC0002451).

Compounds
inthomycin B: SMILES C/C(=C/C=C/C=C/CC1=CN=CO1)/[C@H](C(C)(C)C(=O)N)O; database ids npatlas:NPA017140